RHEA:81555: taurine + 2 Fe(III)-[cytochrome c] + H2O = sulfoacetaldehyde + 2 Fe(II)-[cytochrome c] + NH4(+) + 2 H(+)

Left side:
- taurine [taurine zwitterion]: CHEBI:507393; formula C2H7NO3S, charge 0; SMILES [NH3+]CCS(=O)(=O)[O-]
- H2O [water]: CHEBI:15377; formula H2O, charge 0; SMILES O
- 2 x Fe(III)-[cytochrome c]: GENERIC:14399; reactive part Fe(3+) (CHEBI:29034)
Right side:
- sulfoacetaldehyde [sulfonatoacetaldehyde]: CHEBI:58246; formula C2H3O4S, charge -1; SMILES O=CCS(=O)(=O)[O-]
- NH4(+) [ammonium]: CHEBI:28938; formula H4N, charge 1; SMILES [NH4+]
- 2 x Fe(II)-[cytochrome c]: GENERIC:10350; reactive part Fe(2+) (CHEBI:29033)
- 2 x H(+) [hydron]: CHEBI:15378; formula H, charge 1; SMILES [H+]
Reaction SMILES (left to right): [NH3+]CCS(=O)(=O)[O-].[Fe+3].[Fe+3].[H]O[H]>>[H]C(=O)CS(=O)(=O)[O-].[Fe+2].[Fe+2].[H][N+]([H])([H])[H].[H+].[H+]
Status: approved, chemically balanced.
Gene Ontology function: GO:0050323 taurine dehydrogenase activity
Specific form of: taurine + A + H2O = sulfoacetaldehyde + AH2 + NH4(+) (RHEA:18709)

Literature: PMID:15073291
